# Adenoma, Microcystic
Organism: Homo sapiens
Source: DisGeNet, disease

Members (32):
ABCG2, AIP, ALOX5, AMACR, APC, ATP1A1, ATP2A3, ATP2B3, BCL2, BCL2L1, CACNA1D, CTNNB1, CYP1B1, GJA1, GJB1, IGF1, KCNJ5, KRAS, MTRR, MUC2, NF1, PRL, PTMA, SELENOP, SLC19A1, SUZ12, TCN2, TP53, TRPM7, TSHR, TXNRD1, VHL